CYP2C9 inhibitor
KEGG drug group DG01643

[Class]
  Metabolizing enzyme inhibitor

[Members]
  Miconazole
  D00416  Miconazole (JP19/USP/INN)  <JP/US>
  D00882  Miconazole nitrate (JP19/USP)  <JP/US>
  Metronidazole
  D00409  Metronidazole (JP19/USP/INN)  <JP/US>
  D05016  Metronidazole hydrochloride (USAN)
  D05017  Metronidazole phosphate (USAN)
  D08214  Metronidazole benzoate (USP)
  D09394  Fidaxomicin (JAN/USAN)  <JP/US>
  D05177  Nitisinone (JAN/USAN/INN)  <JP/US>
  Fluvastatin
  D07983  Fluvastatin (INN)
  D00892  Fluvastatin sodium (JAN/USP)  <JP/US>
  Fluconazole
  D00322  Fluconazole (JP19/USP/INN)  <JP/US>
  D01429  Fosfluconazole (JAN/INN)  <JP>
  D01092  Lanoconazole (JP19/INN)  <JP>
  D00285  Co-Trimoxazole (BAN)  <JP/US>
  D04112  Etravirine (JAN/USAN/INN)  <US>
  D09996  Vemurafenib (JAN/USAN/INN)  <JP/US>
  D10551  Ceritinib (JAN/USAN/INN)  <JP/US>
  D12049  Camizestrant (JAN/USAN)  <JP/US>
  D00960  Anastrozole (JP19/USP/INN)  <JP/US>
  D00749  Leflunomide (JAN/USP/INN)  <JP/US>
  Phenylbutazone
  D00510  Phenylbutazone (JP19/USP/INN)
  D08363  Phenylbutazone calcium
  D08364  Phenylbutazone sodium
  D01056  Benzbromarone (JP19/USAN/INN)  <JP>
  D05928  Stiripentol (JAN/USAN/INN)  <JP/US>
  D10293  Carbidopa, levodopa and entacapone  <JP/US>
  D00781  Entacapone (JP19/USP/INN)  <JP/US>
  Fluvoxamine
  D07984  Fluvoxamine (INN)
  D00824  Fluvoxamine maleate (JP19/USP)  <JP/US>
  D01832  Modafinil (JAN/USP/INN)  <JP/US>
  Methylthioninium chloride
  C00220  Methylene blue
  D02312  Methylene blue (USP)  <US>
  D10537  Methylthioninium chloride hydrate (JAN)  <JP>
  D00707  Fomepizole (JAN/USAN/INN)  <JP/US>
